Complex interplay between O-GlcNAcylation and PI3K/AKT/mTOR signaling pathway controls numerous biological processes
Cross-Dysregulation of O-GlcNAcylation and PI3K/AKT/mTOR Axis in Human Chronic Diseases. Ninon Very, et al. Front Endocrinol (Lausanne). 2018;9:602. PMC6189293, Figure 1

Complex interplay between O-GlcNAcylation and PI3K/AKT/mTOR signaling pathway controls numerous biological processes. The HBP integrates a fraction of the glucose entering the cell as well as lipid, nucleotide, and amino acid metabolites to produce UDP-GlcNAc. Then, OGT uses UDP-GlcNAc as a nucleotide sugar donor substrate to add a GlcNAc group on serine and threonine residues of target proteins. Like phosphorylation, O-GlcNAcylation is a dynamic and reversible post-translational modification. Its targets are involved in a wide range of biological processes such as transcription, translation, ubiquitin-proteasomal degradation, signal transduction, cell traffic and architecture, cell cycle, apoptosis or development. In parallel, binding of insulin or growth factor to their RTK leads to receptor activation and recruitment of IRS-1/2 and PI3K. PI3K produces PIP3 (from PIP2), which recruits AKT and PDK1 to the plasma membrane. PDK1 and mTOR in mTORC2 activate AKT through phosphorylation. mTORC1 is activated by AKT through TSC2 inhibition and upon amino acid stimulation and, is inhibited in response to low energy by AMPK. mTORC1 promotes protein synthesis via direct phosphorylation of p70S6K and 4E-BP1. By phosphorylating key substrates, AKT and mTORC1 regulate metabolism, cell cycle, proliferation, survival, growth, angiogenesis and autophagy. OGT localization and activity are regulated through phosphorylation by IR and AMPK. OGT stability is indirectly regulated at the protein synthesis level via mTORC1. Reciprocally, several actors of the PI3K/AKT/mTOR signaling pathway are modified by O-GlcNAcylation such as IRS-1, PI3K, PDK1, AKT, AMPK, p70S6K, and 4E-BP1.

Possible Homo sapiens genes, matched automatically to the figure's text: MTOR, TSC2, OGT
